Mitomycin
Oryctolagus cuniculus, Comparative Toxicogenomics Database, MeSH D016685

Effects on cell and tissue processes:
- Mitomycin results in increased apoptotic process, in Cornea, Myofibroblasts (PMID 16805119)
- Mitomycin results in decreased mitotic cell cycle, in Cornea, Myofibroblasts (PMID 16805119)
